Kinetic measurements of one enzymatic reaction
Bos taurus: leucyl aminopeptidase (EC 3.4.11.1), LAP3 (P00727). Source: New role for leucyl aminopeptidase in glutathione turnover (PMID 14583094).
  forward direction; tissue lens; cofactor Mn2+; pH 7.4, 25 °C; kcat 16.67 ± 0.4167 s^-1, Km(Ser-Gly) 0.0052 ± 0.00029 M, concentration(Mn2+) 0.0002 M
  forward direction; tissue lens; cofactor Mn2+; pH 8.3, 25 °C; kcat 41.67 ± 2.5 s^-1, Km(Ser-Gly) 0.005 ± 0.00061 M, concentration(Mn2+) 0.0002 M

Reaction: H2O + Ser-Gly <-> Glycine + L-Serine (SABIO-RK)